Pathway figure: Choline metabolism and its integration into methylation and phospholipid synthesis pathways
Paper: Choline and DNA methylation: impact across metabolic, oncogenic and neurodevelopmental disorders. Sanya Sareen, et al. Clin Epigenetics. 2026;18(NA). PMC13049747, F2
Automatic matches of the figure's words to Homo sapiens gene names (unchecked): CHDH, BHMT, MTR, AHCY, PEMT, PC

Caption: Choline metabolism and its integration into methylation and phospholipid synthesis pathways. Choline is oxidized to betaine via choline dehydrogenase (CHDH), supporting remethylation of homocysteine to methionine through betaine-homocysteine methyltransferase (BHMT). Methionine is converted to S-adenosylmethionine (SAM) via methionine adenosyltransferase (MAT). SAM serves as a universal methyl donor in methylation reactions catalyzed by DNA methyltransferases (DNMTs). SAM demethylation yields S-adenosylhomocysteine (SAH), which is hydrolyzed to homocysteine by adenosylhomocysteinase (AHCY). Homocysteine can also be remethylated via methionine synthase (MTR), using 5-methyltetrahydrofolate (5-MTHF) and tetrahydrofolate (THF). Independently, choline contributes to phosphatidylcholine (PC) synthesis via the cytidine diphosphate (CDP)-choline pathway, involving choline kinase (CK), CTP: phosphocholine cytidylyltransferase (CCT), choline phosphotransferase (CPT), and phospholipase D (PLD). Additionally, phosphatidylethanolamine (PE) can be methylated to PC, linking methylation demand to membrane biosynthesis
